Pathway: L-tryptophan biosynthesis
Organism: Burkholderia mallei (strain NCTC 10247)

Class: Amino-acid biosynthesis

Sub-pathway: L-tryptophan from chorismate
Step 2 of 5: Anthranilate phosphoribosyltransferase, gene trpD (BMA10247_A1912), UniProt A3MFQ3, EC 2.4.2.18
  N-(5-phospho-beta-D-ribosyl)anthranilate + diphosphate = 5-phospho-alpha-D-ribose 1-diphosphate + anthranilate [RHEA:11768]
  Cofactors: Mg(2+)
  Evidence for the pathway: by sequence model
Step 4 of 5: Indole-3-glycerol phosphate synthase, gene trpC (BMA10247_A1913), UniProt A3MFQ4, EC 4.1.1.48
  1-(2-carboxyphenylamino)-1-deoxy-D-ribulose 5-phosphate + H(+) = (1S,2R)-1-C-(indol-3-yl)glycerol 3-phosphate + CO2 + H2O [RHEA:23476]
  Evidence for the pathway: by sequence model
Step 5 of 5: Tryptophan synthase alpha chain, gene trpA (BMA10247_A0531), UniProt A3MBU6, EC 4.2.1.20
  (1S,2R)-1-C-(indol-3-yl)glycerol 3-phosphate + L-serine = D-glyceraldehyde 3-phosphate + L-tryptophan + H2O [RHEA:10532]
  Function: The alpha subunit is responsible for the aldol cleavage of indoleglycerol phosphate to indole and glyceraldehyde 3-phosphate.
  Evidence for the pathway: by sequence model
